# SERPINE1
Organism: Homo sapiens
Protein name: Plasminogen activator inhibitor 1

Receptors in cell-cell communication lists:
- LRP1 (Prolow-density lipoprotein receptor-related protein 1): listed by Baccin 2019 (via LIANA), CellTalkDB, Cellinker (via LIANA), ConnectomeDB2025, EMBRACE (via LIANA), ICELLNET v2, LIANA consensus, LRdb, NicheNet v1, NicheNet v2, OmniPath ligrecextra, Ramilowski 2015, Raredon 2019, connectomeDB2020, iTALK; Cell adhesion; secreted ligand; literature supported; stimulation; Protease inhibition; PMID 15001579, 10896774, 31792055, 8626514, 16713569
- LRP2 (Low-density lipoprotein receptor-related protein 2): listed by Baccin 2019 (via LIANA), CellTalkDB, Cellinker (via LIANA), ConnectomeDB2025, EMBRACE (via LIANA), LIANA consensus, LRdb, NicheNet v1, NicheNet v2, OmniPath ligrecextra, Ramilowski 2015, connectomeDB2020, iTALK; secreted ligand; literature supported; predicted; PMID 7673355, 8344937, 8626514, 16713569
- PLAUR (Urokinase plasminogen activator surface receptor): listed by CellTalkDB, ConnectomeDB2025, EMBRACE (via LIANA), LIANA consensus, LRdb, NicheNet v1, NicheNet v2, OmniPath ligrecextra, Ramilowski 2015, iTALK; inferred from the human pair; putative; predicted; PMID 10896774, 35596683
- ITGB5 (Integrin beta-5): listed by CellTalkDB, EMBRACE (via LIANA), LIANA consensus, LRdb, NicheNet v2, OmniPath ligrecextra, Ramilowski 2015, iTALK; putative; PMID 32196115
- ITGAV (Integrin alpha-V): listed by CellTalkDB, EMBRACE (via LIANA), LRdb, NicheNet v2, OmniPath ligrecextra, Ramilowski 2015, iTALK; putative; PMID 32196115
- F12 (Coagulation factor XII): listed by NicheNet v2
- LRP1B (Low-density lipoprotein receptor-related protein 1B): listed by ConnectomeDB2025; PMID 12194987
- PLAT (Tissue-type plasminogen activator): listed by NicheNet v2
- PLAU (Urokinase-type plasminogen activator): listed by NicheNet v2
- VLDLR (Very low-density lipoprotein receptor): listed by ConnectomeDB2025; PMID 7592875